Pathway: nitric oxide reduction
Organism: Shigella boydii serotype 18 (strain CDC 3083-94 / BS512)

Class: Nitrogen metabolism

Member: Nitric oxide reductase FlRd-NAD(+) reductase, gene norW (SbBS512_E3166), UniProt B2U036, EC 1.18.1.-
  2 reduced [nitric oxide reductase rubredoxin domain] + NAD(+) + H(+) = 2 oxidized [nitric oxide reductase rubredoxin domain] + NADH [RHEA:42960]
  Cofactors: FAD
  Location: Cytoplasm
  Function: One of at least two accessory proteins for anaerobic nitric oxide (NO) reductase. Reduces the rubredoxin moiety of NO reductase.
  Evidence for the pathway: by sequence model
